Pathway figure: Secondary BAs regulate liver TH17/Treg cell differentiation to maintain NASH tolerance
Paper: Ileal microbial microbiome and its secondary bile acids modulate susceptibility to nonalcoholic steatohepatitis in dairy goats. Yue Wang, et al. Microbiome. 2024;12(NA). PMC11585128, F7
Candidate Homo sapiens genes, from OCR of the figure and alias matching: IL23R, FOXP3, HMGCR, BAAT, CYP8B1, CD69, UGT8, SULT1C2, CD3E, CD4, CD44, CCR9, BAS, TRAF6, ABCC2, FOSB, JUN, S100A9, FABP1, MMP1, GCA

Caption: Mechanism by which secondary BAs regulate liver TH17/Treg cell differentiation to maintain NASH tolerance. ① Long-term HCD feeding induces the expression of HMGCR to promote TC synthesis in the liver. More primary BAs are synthesized in large quantities from TC. ② In the livers of NASH goats, increased expression levels of SULT1C2, UGT8, ABCC2 and BAAT promote bile secretion, which results in the accumulation of primary BAs in the liver, serum and intestinal tract. ③ In the ileum contents of NASH goats, potential pathogenic microorganisms, such as Erysipelotrichaceae, Escherichia and Streptococcus, produce more proinflammatory cytokines, which enter the liver through the circulation and cause liver inflammation. ④ In NASH-T goats, liver-derived primary BAs are secreted into the intestinal tract. ⑤ More BAs-producing bacteria from the Bifidobacterium, Clostridium and Lactobacillus genera are enriched in the ileum contents of NASH-T goats, which produce a large number of secondary BAs, especially UDCA, isoLCA and isoDCA catalysed by BSH, BaiA, 7β-HSDH, 7α-HSDH and 3β-HSDH. ⑥ The production of secondary BAs accelerates cholesterol clearance. ⑦, ⑧ Moreover, the return of secondary BAs to the liver through the portal vein inhibits TH17 cell differentiation and promotes Treg cell proliferation in the liver by regulating the expression of genes involved in the TH17 cell differentiation/IL-17/PPAR signalling pathway, thereby preventing NASH occurrence. HCD, high-concentrate diet; TC, total triglycerides; BAs, bile acids; HMGCR, 3-hydroxy-3-methylglutaryl-CoA reductase; BAAT, bile acid-CoA amino acid N-acyltransferase; CYP8B1, cytochrome P450 family 8 subfamily B member 1; SULT1C2, sulfotransferase family 1C member 2, transcript variant X3; ABCC2, ATP-binding cassette subfamily C member 2. BSH, bile salt hydrolase; 7α-HSDH, 7α-hydroxysteroid dehydrogenase; BaiA, 3α-hydroxycholanate dehydrogenase (NADP +); 7β-HSDH, 7β-hydroxysteroid dehydrogenase (NADP +); 3β-HSDH, 3β-hydroxy-delta5-steroid dehydrogenase; NASH, nonalcoholic steatohepatitis; NASH-T, nonalcoholic steatohepatitis tolerance; NAFL, nonalcoholic fatty liver
